# Tutin
KEGG compound C09570

Properties:
- Formula: C15H18O6
- Exact mass: 294.1103
- Mol weight: 294.30

Classification:
- Lipids > PR  Prenol lipids > PR01 Isoprenoids > PR0103 C15 isoprenoids (sesquiterpenes) > PR010354 Picrotoxane sesquiterpenoids
- Phytochemical compounds > Terpenoids > Sesquiterpenoids (C15) > Tutinolide
- Natural toxins > Phytotoxins > Terpenoids > Sesquiterpenoids

Cross-references:
- CAS: 2571-22-4
- PubChem: 11761
- ChEBI: 9783
- LIPIDMAPS: LMPR0103540004
- KNApSAcK: C00003381
- NIKKAJI: J9.962G
